PAC2 (SGD:S000000809)
GO-CAM causal activity model. Organism: Saccharomyces cerevisiae S288C.

Annotated activities:
- PAC2 has alpha-tubulin binding; input TUB1 [physical interaction: PMID 9885248]
- PAC2 acts in protein folding [genetic interaction: PMID 9215891]
- PAC2 acts in tubulin complex assembly [genetic interaction: PMID 9215891]
Other statements:
- PAC2 has no recorded location [no data found: GO_REF:0000015]